Pathway figure: Overcoming intrinsic inhibitory pathways to augment the antineoplastic activity of adoptively transferred T cells
Paper: Overcoming intrinsic inhibitory pathways to augment the antineoplastic activity of adoptively transferred T cells. Liang-Chuan S Wang, et al. Oncoimmunology. 2013 Nov 1;2(11):e26492. PMC3897565
Candidate Homo sapiens genes, from OCR of the figure and alias matching: IL10, PLCG1, IL2

Caption: Figure 1. Impact of diacylglycerol kinases on the antineoplastic activity of CAR-expressing T cells. (A) Obstacles for CAR-expressing T cells in tumor microenvironment. The tumor microenvironment is inhibitory for T cells and CAR-expressing T cells. At least in part, this results from: (1) the immunosuppressive effects of various tumor-infiltrating cells, (2) the inhibitory effects of tumor-derived soluble factors, (3) metabolic challenges, and (4) a microenvironment characterized by hypoxia and low pH. (B) DGKs are central inhibitors of TCR-mediated RAS/ERK signaling in functionally impaired T cells. Prolonged TCR signaling upregulates the expression of cell-intrinsic immunosuppressive factors such as diacylglycerol kinases (DGKs) and cbl-b. In functionally impaired T cells, high levels of DGKs mediate the phosphorylation of the second messenger diacylglycerol (DAG), blunting the activation of the RAS/ERK/AP-1 signaling pathway.
